MNXR188840: Selenomethionine adenosyltransferase

Reaction: L-adenosylselenomethionine (MNXM1104411) + diphosphate (MNXM11) + phosphate (MNXM9) = L-selenomethionine (MNXM1676) + ATP (MNXM3) + H2O (WATER)
Mass and charge balanced.
EC numbers: 2.5.1.6 (methionine adenosyltransferase)

The same reaction in each source database:
- BiGG SELMETAT (Selenomethionine adenosyltransferase): Phosphate + Diphosphate + Se-Adenosylselenomethionine = ATP C10H12N5O13P3 + H2O H2O + Selenomethionine
- KEGG R04771 (ATP:L-selenomethione S-adenosyltransferase): ATP + L-Selenomethionine + H2O <=> Orthophosphate + Diphosphate + Se-Adenosylselenomethionine
- Rhea 31211: L-selenomethionine + ATP + H2O = L-adenosylselenomethionine + phosphate + diphosphate
- SABIO-RK 4424: ATP + H2O + Selenomethionine = Phosphate + Diphosphate + Se-Adenosyl-L-selenomethionine
- ModelSEED rxn03264 (ATP:L-selenomethione S-adenosyltransferase; ATP:L-methione S-adenosyltransferase; R04771; selenomethionine adenosyltransferase): H2O + ATP + Selenomethionine = Phosphate + PPi + H+ + Se-Adenosylselenomethionine
- VMH SELMETAT: Water + ATP + selenomethionine => hydrogenphosphate + Diphosphate + Se-Adenosylselenomethionine
